D-serine degradation

Source: MetaCyc pathway diagram

Identifier: PWY-6196

Processes:
1. ser => D-serine
   catalysed by: serine racemase; VanT (needs or is activated by PLP [plasma membrane]) (inhibited by D-cycloserine [plasma membrane])
2. D-serine => H2O + 2-aminoprop-2-enoate
   catalysed by: serine racemase
3. 2-aminoprop-2-enoate => 2-iminopropanoate
4. H2O + 2-iminopropanoate => pyruvate + ammonium
   catalysed by: RidA
